methanogenesis from acetate

Organisms with evidence: Salmonella enterica subsp. enterica serovar Typhimurium str. LT2, Acetoanaerobium sticklandii, Escherichia coli str. K-12 substr. MG1655, Thermotoga maritima, Clostridium acetobutylicum ATCC 824, Chlamydomonas reinhardtii, Clostridium kluyveri, Mycoplasmoides pneumoniae M129, Methanosarcina thermophila, Fructilactobacillus sanfranciscensis, Clostridium acetobutylicum, Paracoccus denitrificans, Roseovarius nubinhibens ISM, Neomoorella thermoacetica, Rhodospirillum rubrum
Source: MetaCyc
The source copy stores no step order; order and directions below are inferred from shared metabolites.

Identifier: METH-ACETATE-PWY
Synonyms: aceticlastic pathway; aceticlastic methanogenesis; acetoclastic methanogenesis; methanogenesis from acetic acid
Pathway class: Methanogenesis
Part of: superpathway of methanogenesis
Expected taxonomic range: Euryarchaeota

Reactions in order:
1. ATP + acetate <=> ADP + acetyl phosphate (EC 2.7.2.15, 2.7.2.1; ACETATEKIN-RXN)
   enzyme: acetate kinase [Salmonella enterica], encoded by eutP (STM2469), eutQ (STM2468)
   enzyme: acetate kinase, gene not recorded
   enzyme: acetate kinase [[Clostridium] sticklandii], encoded by ackA (E3PRH0)
   enzyme: acetate kinase [Escherichia coli], encoded by purT (b1849); located in cytosol
   enzyme: acetate kinase [Thermotoga maritima], encoded by ackA (TM_0274); cofactors: Mn2+; located in cytosol
   enzyme: acetate kinase [Clostridium acetobutylicum], encoded by ackA (CA_C1743); cofactors: Mn2+; inhibited by p-hydroxymercuribenzoate, Hg2+
   enzyme: acetate kinase, gene not recorded (protein Ack); cofactors: Mg2+; inhibited by phenylglyoxal, diethylpyrocarbonate
   enzyme: acetate kinase, gene not recorded; activated by Mg2+ (allosteric)
   enzyme: acetate kinase [Escherichia coli], encoded by ackA (b2296); cofactors: Mg2+; inhibited by p-chloromercuribenzoate; located in cytosol
   enzyme: acetate kinase [Chlamydomonas reinhardtii], encoded by ACK1 (A8J000); located in chloroplast
   enzyme: acetate kinase [Clostridium kluyveri], encoded by ackA (CKL_1391)
   enzyme: acetate kinase [Mycoplasma pneumoniae], encoded by ackA (MPN_533); located in cytosol
   enzyme: acetate kinase [Methanosarcina thermophila], encoded by ack
2. acetyl phosphate + coenzyme A <=> phosphate + acetyl-CoA (EC 2.3.1.8; PHOSACETYLTRANS-RXN)
   enzyme: phosphotransacetylase [Lactobacillus sanfranciscensis], encoded by pta (Q9F1X6)
   enzyme: phosphotransacetylase [Clostridium acetobutylicum], encoded by pta (CA_C1742); activated by K+, ammonium; inhibited by Na+
   enzyme: phosphate acetyltransferase [Escherichia coli], encoded by pta (b2297); activated by phosphoenolpyruvate, pyruvate; inhibited by NADH (noncompetitive), pyruvate, NADPH (noncompetitive), phosphoenolpyruvate, ATP (noncompetitive), ADP (noncompetitive); located in cytosol
   enzyme: phosphotransacetylase, gene not recorded; cofactors: K+; inhibited by phosphate, Na+, sulfate, arsenate
   enzyme: phosphate acetyltransferase [Mycoplasma pneumoniae], encoded by pta (MPN_428); located in cytosol
   enzyme: phosphotransacetylase, gene not recorded
   enzyme: phosphate acetyltransferase [Paracoccus denitrificans], encoded by pta (P39197)
   enzyme: phosphate acetyltransferase, gene not recorded
   enzyme: phosphate acetyltransferase [Roseovarius nubinhibens], encoded by pta (A3SR26)
   enzyme: phosphate acetyltransferase [Escherichia coli], encoded by eutD (b2458); activated by pyruvate; located in cytosol
   enzyme: phosphate acetyltransferase [Chlamydomonas reinhardtii], encoded by PAT2 (A8IZZ9); located in chloroplast
   enzyme: phosphate acetyltransferase [Thermotoga maritima], encoded by pta (TM_1130); activated by Mg2+, ammonium chloride; inhibited by ammonium sulfate; located in cytosol
   enzyme: phosphate acetyltransferase [Salmonella enterica], encoded by pduL (STM2047)
   enzyme: phosphate acetyltransferase [Clostridium kluyveri], encoded by pta (A5N801)
   enzyme: phosphate acetyltransferase [Methanosarcina thermophila], encoded by pta; located in plasma membrane
3. acetyl-CoA + a [Co(I) corrinoid Fe-S protein] + H+ <=> carbon monoxide + a [methyl-Co(III) corrinoid Fe-S protein] + coenzyme A (EC 2.3.1.169; ACETYLSYNCLTH-RXN)
   enzyme: acetyl-CoA decarbonylase [Methanosarcina thermophila], encoded by cdhC1 (P72021)
   enzyme: CO-methylating acetyl-CoA synthase [Moorella thermoacetica], encoded by acsB (P27988); cofactors: A-cluster
4. carbon monoxide + H2O + 2 oxidized ferredoxin [iron-sulfur] cluster <=> CO2 + 2 reduced ferredoxin [iron-sulfur] cluster + 2 H+ (EC 1.2.7.4; 1.2.7.4-RXN)
   enzyme: carbon-monoxide dehydrogenase [Methanosarcina thermophila], encoded by cdhA1 (Q08368) + cdhB1 (P72020); cofactors: a [4Fe-4S] iron-sulfur cluster, Ni2+, Zn2+; inhibited by hydrogen cyanide
   enzyme: carbon-monoxide dehydrogenase [Rhodospirillum rubrum], encoded by cooS (P31896) + cooF (P31894); cofactors: C-cluster, a [4Fe-4S] iron-sulfur cluster; inhibited by oxygen
   enzyme: carbon monoxide dehydrogenase (ferredoxin) [Moorella thermoacetica], encoded by acsA (P27989); cofactors: a [4Fe-4S] iron-sulfur cluster, C-cluster
5. 5-methyl-tetrahydrosarcinapterin + coenzyme M <=> methyl-CoM + tetrahydrosarcinapterin (EC 2.1.1.-; MTRMBARK-RXN)
   enzyme: methyl-H4SPT:CoM methyltransferase, gene not recorded
6. a [Co(I) corrinoid Fe-S protein] + 5-methyl-tetrahydrosarcinapterin + H+ <=> a [methyl-Co(III) corrinoid Fe-S protein] + tetrahydrosarcinapterin (EC 2.1.1.245; RXN-12908)
   enzyme: corrinoid protein:5-methyltetrahydrosarcinapterin methyltransferase [Methanosarcina thermophila], encoded by cdhD1 (Q50538) + cdhE1 (Q50539); cofactors: a [4Fe-4S] iron-sulfur cluster, a corrinoid

Genes (19): eutP, ackA, purT, ACK1, eutQ, ack, pta, eutD, PAT2, pduL, cdhC1, acsB, cdhA1, cdhB1, cooS, cooF, acsA, cdhD1, cdhE1
